ABP1 (SGD:S000000684)
GO-CAM causal activity model. Organism: Saccharomyces cerevisiae S288C.

Annotated activities:
- ABP1 has actin filament binding [direct assay: PMID 3060468]
- ABP1 acts in protein localization to actin cortical patch (input PRK1) [mutant phenotype: PMID 11668184]
- ABP1 acts in positive regulation of Arp2/3 complex-mediated actin nucleation [direct assay: PMID 16824951]
- ABP1 acts in protein localization to actin cortical patch (input INP52) [mutant phenotype: PMID 15798181]
- ABP1 acts in protein localization to actin cortical patch (input ARK1) [mutant phenotype: PMID 10087264]
- ABP1 acts in actin cortical patch assembly [mutant phenotype: PMID 18177206]
- ABP1 acts in barbed-end actin filament capping [mutant phenotype: PMID 23333351]
Other statements:
- ABP1 (located in actin cortical patch) [direct assay: PMID 8163554]
- ABP1 (located in cell cortex) [direct assay: PMID 11950888]
- ABP1 (located in cytoplasm) [high throughput direct assay: PMID 11914276]
- ABP1 (located in mating projection tip) [high throughput direct assay: PMID 19053807]